Col9a3
Organism: Mus musculus

Receptors in cell-cell communication lists:
- Mag (Myelin-associated glycoprotein): listed by Baccin 2020, CellTalkDB, LIANA mouse consensus, Skelly 2018; ecm ligand; curators' verdict: correct; PMID 2446864
- Cd44 (CD44 antigen): listed by CellChatDB v2, LIANA mouse consensus; COLLAGEN signalling; ecm-receptor; KEGG: mmu04512
- Gp6 (Platelet glycoprotein VI): listed by CellChatDB v2, LIANA mouse consensus; COLLAGEN signalling; ecm-receptor; KEGG: mmu04512
- Itga1+Itgb1: listed by CellChatDB v2, LIANA mouse consensus; COLLAGEN signalling; ecm-receptor; KEGG: mmu04512
- Itga10+Itgb1: listed by CellChatDB v2, LIANA mouse consensus; COLLAGEN signalling; ecm-receptor; KEGG: mmu04512
- Itga11+Itgb1: listed by CellChatDB v2, LIANA mouse consensus; COLLAGEN signalling; ecm-receptor; KEGG: mmu04512
- Itga2+Itgb1: listed by CellChatDB v2, LIANA mouse consensus; COLLAGEN signalling; ecm-receptor; KEGG: mmu04512
- Itga3+Itgb1: listed by CellChatDB v2, LIANA mouse consensus; COLLAGEN signalling; ecm-receptor; KEGG: mmu04512
- Itga9+Itgb1: listed by CellChatDB v2, LIANA mouse consensus; COLLAGEN signalling; ecm-receptor; KEGG: mmu04512
- Itgav+Itgb8: listed by CellChatDB v2, LIANA mouse consensus; COLLAGEN signalling; ecm-receptor; KEGG: mmu04512
- Sdc1 (Syndecan-1): listed by CellChatDB v2, LIANA mouse consensus; COLLAGEN signalling; ecm-receptor; KEGG: mmu04512
- Mtag2: listed by Cain 2020
- Sdc4 (Syndecan-4): listed by CellChatDB v2; COLLAGEN signalling; ecm-receptor; KEGG: mmu04512